SEED subsystem: Coenzyme F420 hydrogenase

Functional roles, each with the reactions it catalyses.

Coenzyme F420 hydrogenase alpha subunit (FrcA) (EC 1.12.98.1)
  rxn06299: Reduced coenzyme F420 => Coenzyme F420 + H2
Coenzyme F420 hydrogenase alpha subunit (FruA) (EC 1.12.98.1)
  rxn06299: Reduced coenzyme F420 => Coenzyme F420 + H2
Coenzyme F420 hydrogenase beta subunit (FrcB) (EC 1.12.98.1)
  rxn06299: Reduced coenzyme F420 => Coenzyme F420 + H2
Coenzyme F420 hydrogenase beta subunit (FruB) (EC 1.12.98.1)
  rxn06299: Reduced coenzyme F420 => Coenzyme F420 + H2
Coenzyme F420 hydrogenase gamma subunit (FrcG) (EC 1.12.98.1)
  rxn06299: Reduced coenzyme F420 => Coenzyme F420 + H2
Coenzyme F420 hydrogenase gamma subunit (FruG) (EC 1.12.98.1)
  rxn06299: Reduced coenzyme F420 => Coenzyme F420 + H2

Class: Respiration > Electron donating reactions